Text mining of the figure suggests these Homo sapiens genes: BRD4, MAX, MYC, BAX, MDM2, APAF1

Caption: The mechanisms by which MYC induces apoptosis. The P53-dependent pathway to MYC-induced death is primarily mediated by the ARF-MDM-P53 axis following the upregulation of ARF expression by MYC. This leads to the stabilisation of P53 and the induction of P53 pro-apoptotic target genes. In contrast, the P53-independent pathway to MYC-induced apoptosis is reliant on the direct transcription of pro-apoptotic genes or the repression of pro-survival protein expression. Given the cooperativity between MYC signalling and the BCL-2-regulated apoptotic pathway in promoting tumourigenesis, combining drugs targeting both arms (e.g., MYC with JQ1, BCL-2 pro-survival proteins with BH3-mimetics) is a promising therapeutic avenue (see ). Figure created with Biorender.com.
Paper: Co-Operativity between MYC and BCL-2 Pro-Survival Proteins in Cancer. Walter Douglas Fairlie, et al. Int J Mol Sci. 2021 Mar;22(6):2841. PMC8000576, Figure 2
Pathway figure: Mechanisms by which MYC induces apoptosis
